A compound

[Properties]
* Formula: C21H27N3O7S. HCl
* Exact mass: 501.1336
* Mol weight: 501.98

The compound described above: Bacampicillin hydrochloride
KEGG compound C08123

[Comment]
* Same as: D00927

[Cross-references]
* CAS: 37661-08-8
* PubChem: 10323
* ChEBI: 2969
* NIKKAJI: J262.985B
